Renal Tubular Acidosis, Type II
Organism: Homo sapiens
Source: DisGeNet, disease

Members (2):
- SLC4A1, SLC4A4